nuciferine
Mesocricetus auratus, Comparative Toxicogenomics Database, MeSH C008692

Interactions in context:
- nuciferine inhibits the reaction [[lard co-treated with Cholesterol, Dietary] results in increased expression of ACACA mRNA] (PMID 23691094)
- nuciferine inhibits the reaction [[lard co-treated with Cholesterol, Dietary] results in decreased secretion of ADIPOQ protein] (PMID 23691094)
- nuciferine inhibits the reaction [[lard co-treated with Cholesterol, Dietary] results in decreased expression of APOB mRNA] (PMID 23691094)
- nuciferine inhibits the reaction [[lard co-treated with Cholesterol, Dietary] results in decreased activity of CAT protein] (PMID 23691094)
- nuciferine inhibits the reaction [[lard co-treated with Cholesterol, Dietary] results in increased expression of CD36 mRNA] (PMID 23691094)
- nuciferine inhibits the reaction [[lard co-treated with Cholesterol, Dietary] results in increased expression of CD36 protein] (PMID 23691094)
- nuciferine inhibits the reaction [[lard co-treated with Cholesterol, Dietary] results in decreased expression of CPT1A mRNA] (PMID 23691094)
- nuciferine inhibits the reaction [[lard co-treated with Cholesterol, Dietary] results in increased expression of CYP2E1 mRNA] (PMID 23691094)
- nuciferine inhibits the reaction [[lard co-treated with Cholesterol, Dietary] results in increased expression of DGAT2 mRNA] (PMID 23691094)
- nuciferine inhibits the reaction [[lard co-treated with Cholesterol, Dietary] results in increased expression of FAS mRNA] (PMID 23691094)
- nuciferine inhibits the reaction [[lard co-treated with Cholesterol, Dietary] results in increased expression of FAS protein] (PMID 23691094)
- nuciferine inhibits the reaction [[lard co-treated with Cholesterol, Dietary] results in increased secretion of IL6 protein] (PMID 23691094)
- nuciferine inhibits the reaction [[lard co-treated with Cholesterol, Dietary] results in increased secretion of INS protein] (PMID 23691094)
- nuciferine inhibits the reaction [[lard co-treated with Cholesterol, Dietary] results in increased secretion of LEP protein] (PMID 23691094)
- nuciferine inhibits the reaction [[lard co-treated with Cholesterol, Dietary] results in increased expression of LPL mRNA] (PMID 23691094)
- nuciferine inhibits the reaction [[lard co-treated with Cholesterol, Dietary] results in decreased expression of MTTP mRNA] (PMID 23691094)
- nuciferine inhibits the reaction [[lard co-treated with Cholesterol, Dietary] results in increased expression of NR1H3 mRNA] (PMID 23691094)
- nuciferine inhibits the reaction [[lard co-treated with Cholesterol, Dietary] results in decreased expression of PPARA mRNA] (PMID 23691094)
- nuciferine inhibits the reaction [[lard co-treated with Cholesterol, Dietary] results in decreased expression of PPARA protein] (PMID 23691094)
- nuciferine inhibits the reaction [[lard co-treated with Cholesterol, Dietary] results in increased expression of PPARG mRNA] (PMID 23691094)
- nuciferine inhibits the reaction [[lard co-treated with Cholesterol, Dietary] results in increased expression of SCD mRNA] (PMID 23691094)
- nuciferine inhibits the reaction [[lard co-treated with Cholesterol, Dietary] results in increased expression of SREBF1 mRNA] (PMID 23691094)
- nuciferine inhibits the reaction [[lard co-treated with Cholesterol, Dietary] results in increased expression of SREBF1 protein] (PMID 23691094)
- nuciferine inhibits the reaction [[lard co-treated with Cholesterol, Dietary] results in increased expression of TNF mRNA] (PMID 23691094)
- nuciferine inhibits the reaction [[lard co-treated with Cholesterol, Dietary] results in increased secretion of TNF protein] (PMID 23691094)

Effects on cell and tissue processes:
- nuciferine inhibits the reaction [[[lard co-treated with Cholesterol, Dietary] results in increased cell death] which results in increased inflammatory response], in Liver (PMID 23691094)
- nuciferine inhibits the reaction [[[lard co-treated with Cholesterol, Dietary] affects cholesterol metabolic process] which results in increased secretion of Cholesterol], in Serum (PMID 23691094)
- nuciferine inhibits the reaction [[[lard co-treated with Cholesterol, Dietary] affects fatty acid metabolic process] which results in increased secretion of Fatty Acids, Nonesterified], in Serum (PMID 23691094)
- nuciferine inhibits the reaction [[lard co-treated with Cholesterol, Dietary] results in increased lipid droplet formation], in Liver (PMID 23691094)
- nuciferine inhibits the reaction [[[lard co-treated with Cholesterol, Dietary] results in increased negative regulation of catalase activity] which results in decreased activity of CAT protein], in Serum (PMID 23691094)
- nuciferine inhibits the reaction [[lard co-treated with Cholesterol, Dietary] results in increased negative regulation of superoxide dismutase activity], in Serum (PMID 23691094)
- nuciferine inhibits the reaction [[lard co-treated with Cholesterol, Dietary] results in increased positive regulation of adipose tissue development], in Epididymis, Adipose Tissue, White (PMID 23691094)
- nuciferine inhibits the reaction [[[lard co-treated with Cholesterol, Dietary] results in increased positive regulation of insulin secretion] which results in increased secretion of INS protein], in Serum (PMID 23691094)
- nuciferine inhibits the reaction [[[lard co-treated with Cholesterol, Dietary] affects triglyceride metabolic process] which results in increased secretion of Triglycerides], in Serum (PMID 23691094)
